Pathway figure: Core metabolic pathways of C. reinhardtii
Paper: Proteome evolution under non-substitutable resource limitation. Manu Tamminen, et al. Nat Commun. 2018;9:4650. PMC6220234, F4

Caption: Core metabolic pathways of C. reinhardtii. The circles represent metabolites, and the rectangular heat maps the enzymes, with blue indicating downregulation, red upregulation, and gray no significant change. The order of the colored boxes within the heat maps correspond to the selection treatments (as in Fig. 3), and the protein expression scale corresponds to the normalized peptide intensities. Metabolic functions are indicated by shading in the following colors: Calvin–Benson cycle (gray); Starch synthesis (cyan); Gluconeogenesis (brown); TCA cycle (pink). The most consistent response among the different selection treatments is the upregulation of anabolic functions including of the photosynthetic machinery, Calvin–Benson cycle and gluconeogenetic pathways. The Calvin–Benson cycle produces glycerate-3-phosphate (G3P), which is likely channeled up the gluconeogenetic pathway into α-D-glucose-6-phosphate. By contrast, catabolic functions of the TCA cycle (for respiration) and the conversion of G3P into glycerate-2-phosphate are being mostly downregulated
